MNXR166552: RXN-9642.c

Reaction: H(+) + (2S)-2-methylbutanenitrile + O2 + NADPH = NADP(+) + 2-hydroxy-2-methylbutanenitrile + H2O
Mass and charge balanced.
EC numbers: 1.14.13.-

The same reaction in each source database:
- Rhea 28618: 2-methylbutyronitrile + NADPH + O2 + H(+) = 2-hydroxy-2-methylbutanenitrile + NADP(+) + H2O
- ModelSEED rxn25732 (RXN-9642.c): NADPH + O2 + H+ + 2-methylbutyronitrile = H2O + NADP + 2-Hydroxy-2-methylbutyronitriles
